MNXR175216: anhydrosialidase

Reaction: N-acetyl-2,7-anhydro-alpha-neuraminate + ALPHA-SIALYL-GROUPS = an N-acetyl-alpha-D-neuraminate glycoside
Not balanced or not checked.
EC numbers: 4.2.2.15 (anhydrosialidase)

The same reaction in each source database:
- ModelSEED rxn18943 (anhydrosialidase; 4.2.2.15-RXN.c; anhydroneuraminidase; glycoconjugate sialyl-lyase (2,7-cyclizing); sialglycoconjugate N-acylneuraminylhydrolase (2,7-cyclizing); sialidase L): N-ACETYLNEURAMINATE-GLYCOSIDES = 2,7-Anhydro-alpha-N-acetylneuraminic acid + ALPHA-SIALYL-GROUPS
